Tubocurarine
Bos taurus, Comparative Toxicogenomics Database, MeSH D014403

Interactions in context:
- Tubocurarine inhibits the reaction [epibatidine binds to [CHRNA3 protein binds to CHRNB4 protein]] (PMID 12770692)
- Tubocurarine inhibits the reaction [Nicotine results in increased expression of PENK mRNA] (PMID 2229066, 2435729)
